MNXR111922: R08376

Reaction: (S)-2,3-epoxysqualene = Euphol
Mass and charge balanced.
Compounds:
- (S)-2,3-epoxysqualene (MNXM727928; chebi:15441), C30H50O, charge 0, SMILES CC(C)=CCC/C(C)=C/CC/C(C)=C/CC/C=C(\C)CC/C=C(\C)CC[C@@H]1OC1(C)C
- Euphol (MNXM7344; chebi:4940), C30H50O, charge 0, SMILES CC(C)=CCC[C@@H](C)[C@@H]1CC[C@]2(C)C3=C(CC[C@@]12C)[C@@]1(C)CC[C@H](O)C(C)(C)[C@@H]1CC3

The same reaction in each source database:
- KEGG R08376: (S)-2,3-Epoxysqualene <=> Euphol
- ModelSEED rxn11887 (R08376): Squalene 2,3-oxide = Euphol
